Left side:
- 5-phosphomethyl-dUMP in DNA: GENERIC:18039; reactive part 5-phosphomethyl-dUMP residue (CHEBI:190918)
- putrescine [1,4-butanediammonium]: CHEBI:326268; formula C4H14N2, charge 2; SMILES [NH3+]CCCC[NH3+]
Right side:
- 5-N(alpha)-putrescinyl-dTMP in DNA: GENERIC:18045; reactive part 5-N(alpha)-putrescinyl-dTMP residue (CHEBI:190920)
- phosphate [hydrogenphosphate]: CHEBI:43474; formula HO4P, charge -2; SMILES O=P([O-])([O-])O
Reaction SMILES (left to right): *O[C@H]1C[C@H](N2C=C(COP(=O)([O-])[O-])C(=O)NC2=O)O[C@@H]1COP(*)(=O)[O-].[NH3+]CCCC[NH3+]>>*O[C@H]1C[C@H](N2C=C(C[NH2+]CCCC[NH3+])C(=O)NC2=O)O[C@@H]1COP(*)(=O)[O-].O=P([O-])([O-])O
Status: approved, chemically balanced.

Enzymes curated in Swiss-Prot (1 proteins, 1 organisms):
- Delftia phage PhiW-14 (Deftia acidovorans bacteriophage phiW-14): gp109, Putrescinyltransferase (C9DG80; experimental; PMID:34522950)

Literature: PMID:34522950

These participants make up RHEA:71575: 5-phosphomethyl-dUMP in DNA + putrescine = 5-N(alpha)-putrescinyl-dTMP in DNA + phosphate
